3-deoxy-D-manno-octulosonate biosynthesis in Shewanella putrefaciens (strain CN-32 / ATCC BAA-453)

Class: Carbohydrate biosynthesis

Sub-pathway: 3-deoxy-D-manno-octulosonate from D-ribulose 5-phosphate
Step 2 of 3: 2-dehydro-3-deoxyphosphooctonate aldolase, gene kdsA (Sputcn32_0809), UniProt A4Y3K6, EC 2.5.1.55
  D-arabinose 5-phosphate + phosphoenolpyruvate + H2O = 3-deoxy-alpha-D-manno-2-octulosonate-8-phosphate + phosphate [RHEA:14053]
  Location: Cytoplasm
  Evidence for the pathway: by sequence model
